Data on one enzyme class from the literature (BRENDA)

Mahanta, N.; Fedoseyenko, D.; Dairi, T.; Begley, T.P. Menaquinone biosynthesis: formation of aminofutalosine requires a unique radical SAM enzyme (2013), J. Am. Chem. Soc., 135, 15318-15321.
Organisms: Thermus thermophilus
Natural substrates and products: S-adenosyl-L-methionine + 3-[(1-carboxyvinyl)oxy]benzoate + H2O -> 6-amino-6-deoxyfutalosine + L-methionine + bicarbonate (the enzyme is part of the futalosine pathway for menaquinone biosynthesis; product: 6-amino-6-deoxyfutalosine i.e. 3-[3-[(2R,3S,4R,5R)-5-(6-amino-9H-purin-9-yl)-3,4-dihydroxytetrahydrofuran-2-yl]propanoyl]benzoate)
Substrates and products: S-adenosyl-L-methionine + 3-[(1-carboxyvinyl)oxy]benzoate + H2O -> 6-amino-6-deoxyfutalosine + L-methionine + bicarbonate (product: 6-amino-6-deoxyfutalosine i.e. 3-[3-[(2R,3S,4R,5R)-5-(6-amino-9H-purin-9-yl)-3,4-dihydroxytetrahydrofuran-2-yl]propanoyl]benzoate)
Cofactors: S-adenosyl-L-methionine (the enzyme is a member of the AdoMet radical family. S-Adenosyl-L-methionine acts as both a radical generator and as the source of the transferred adenosyl group)
Metals and ions: [4Fe-4S] cluster (presence of the predicted [4Fe-4S] cluster. Iron and sulfide analysis yields 2.4 irons and 2.8 sulfides per monomer of MqnE, indicating incomplete reconstitution of the cluster)
Function: physiological function (the enzyme is part of the futalosine pathway for menaquinone biosynthesis)
Cloning: cloned into the pQE-30 expression vector, and overexpressed in Escherichia coli M15 (pREP4)

Joshi, S.; Fedoseyenko, D.; Mahanta, N.; Ducati, R.G.; Feng, M.; Schramm, V.L.; Begley, T.P. Antibacterial strategy against H. pylori Inhibition of the radical SAM enzyme MqnE in menaquinone biosynthesis (2019), ACS Med. Chem. Lett., 10, 363-366 .
Organisms: Campylobacter jejuni, Helicobacter pylori, Helicobacter pylori ATCC 700392
Natural substrates and products: S-adenosyl-L-methionine + 3-[(1-carboxyvinyl)oxy]benzoate + H2O -> 6-amino-6-deoxyfutalosine + L-methionine + HCO3- [Campylobacter jejuni, Helicobacter pylori, Helicobacter pylori ATCC 700392]
Cofactors: S-adenosyl-L-methionine [Campylobacter jejuni, Helicobacter pylori]
Inhibitors (-): 3-(2-carboxyprop-2-en-1-yl)benzoic acid [Campylobacter jejuni, Helicobacter pylori]; 9-[8-[(3-carboxyphenyl)methyl]-5,6,7,8-tetradeoxy-beta-D-ribo-nonofuranuronosyl]-9H-purin-6-amine [Campylobacter jejuni, Helicobacter pylori]; butylthio-DADMe-immucillin-A [Campylobacter jejuni, Helicobacter pylori]; gentamicin [Campylobacter jejuni, Helicobacter pylori]
IC50: 0.0018 mM for 3-(2-carboxyprop-2-en-1-yl)benzoic acid (pH and temperature not specified in the publication) [Helicobacter pylori]; 0.0136 mM for 3-(2-carboxyprop-2-en-1-yl)benzoic acid (pH and temperature not specified in the publication) [Campylobacter jejuni]; 0.0161 mM for 9-[8-[(3-carboxyphenyl)methyl]-5,6,7,8-tetradeoxy-beta-D-ribo-nonofuranuronosyl]-9H-purin-6-amine (pH and temperature not specified in the publication) [Helicobacter pylori]; 0.0833 mM for 9-[8-[(3-carboxyphenyl)methyl]-5,6,7,8-tetradeoxy-beta-D-ribo-nonofuranuronosyl]-9H-purin-6-amine (pH and temperature not specified in the publication) [Campylobacter jejuni]

Joshi, S.; Mahanta, N.; Fedoseyenko, D.; Williams, H.; Begley, T.P. Aminofutalosine synthase Evidence for captodative and aryl radical intermediates using beta-scission and SRN1 trapping reactions (2017), J. Am. Chem. Soc., 139, 10952-10955 .
Organisms: Thermus thermophilus
Natural substrates and products: S-adenosyl-L-methionine + 3-[(1-carboxyvinyl)oxy]benzoate + H2O -> 6-amino-6-deoxyfutalosine + L-methionine + HCO3-
Substrates and products: S-adenosyl-L-methionine + 3-[(3-amino-3-oxoprop-1-en-2-yl)oxy]benzoic acid + H2O -> 5'-deoxy-5'-(4-(4-carboxyphenoxy)-4-carboxybutyl)adenosine + ?; S-adenosyl-L-methionine + 3-[[(Z)-2-bromo-1-carboxyethenyl]oxy]benzoic acid + H2O -> 9-[(6E)-7-O-(3-carboxyphenyl)-5,6-dideoxy-beta-D-ribo-oct-6-enofuranuronosyl]adenine + 9-[6-(bromomethylidene)-5,6-dideoxy-beta-D-ribo-heptofuranuronosyl]adenine + ?; S-adenosyl-L-methionine + 4-bromo-3-[(1-carboxyethenyl)oxy]benzoic acid + H2O -> 9-[8-(3-carboxyphenyl)-5,6,7-trideoxy-beta-D-ribo-octodialdo-1,4-furanosyl]adenine + 9-[8-(2-bromo-5-carboxyphenyl)-5,6,7-trideoxy-beta-D-ribo-octodialdo-1,4-furanosyl]adenine + ?
Cofactors: S-adenosyl-L-methionine; [4Fe-4S]-center
Activators (+): Dithionite
KM: 0.0133 mM for S-adenosyl-L-methionine (at pH 7.5 and 25°C); 0.335 mM for 3-[(1-carboxyvinyl)oxy]benzoate (at pH 7.5 and 25°C)
kcat: 0.0037 s-1 for 3-[(1-carboxyvinyl)oxy]benzoate (at pH 7.5 and 25°C)
Cloning: expressed in Escherichia coli

Joshi, S.; Fedoseyenko, D.; Mahanta, N.; Begley, T.P. Aminofutalosine synthase (MqnE) A new catalytic motif in radical SAM enzymology (2018), Methods Enzymol., 606, 179-198 .
Organisms: Thermus thermophilus
Natural substrates and products: S-adenosyl-L-methionine + 3-[(1-carboxyvinyl)oxy]benzoate + H2O -> 6-amino-6-deoxyfutalosine + L-methionine + HCO3-
Cofactors: S-adenosyl-L-methionine; [4Fe-4S]-center
Subunits: x * 42500, SDS-PAGE
Cloning: expressed in Escherichia coli BL21(DE3) cells
Purification: HisTrap column chromatography

Enzyme: EC 2.5.1.120: aminodeoxyfutalosine synthase.
BRENDA pathways: 1,4-dihydroxy-6-naphthoate biosynthesis
MetaCyc pathways: 1,4-dihydroxy-6-naphthoate biosynthesis I; 1,4-dihydroxy-6-naphthoate biosynthesis II
Mahanta 2013, Protein: mqnE (Q5SK48)
Mahanta 2013, Names used: AFL synthase; aminofutalosine synthase; MqnE; TTHA0804 (locus name)
Joshi 2019, Protein: mqnE (O25368) [Helicobacter pylori, Helicobacter pylori ATCC 700392]
Joshi 2019, Names used: MqnE [Campylobacter jejuni, Helicobacter pylori]
Joshi 2017, Names used: MqnE
Joshi 2018, Protein: mqnE (Q5SK48)
Joshi 2018, Names used: MqnE